KCND3 (Homo sapiens): relations recorded in PhosphoSitePlus

KCND3 has its phosphorylation controlled by EGFR [PMID 22198508]; SRC [PMID 22198508].